EC 4.2.1.115: UDP-N-acetylglucosamine 4,6-dehydratase (inverting)

Reaction catalysed:
- UDP-N-acetyl-alpha-D-glucosamine = UDP-2-acetamido-2,6-dideoxy-beta-L-arabino-hex-4-ulose + H2O
Other names: UDP-N-acetylglucosamine 5-inverting 4,6-dehydratase
Comments:
- The first enzyme in the biosynthetic pathway of pseudaminic acid, a sialic-acid-like sugar that is unique to bacteria and is used by Helicobacter pylori to modify its flagellin.
- Plays a critical role in H.pylori's pathogenesis, being involved in the synthesis of both functional flagella and lipopolysaccharides.
- Completely inhibited by UDP-alpha-D-galactose.
- The reaction results in the chirality of the C-5 atom being inverted.
- It is thought that Lys-133 acts sequentially as a catalytic acid, protonating the C-6 hydroxy group and as a catalytic base, abstracting the C-5 proton, resulting in the elimination of water.
Class: Lyases (EC 4.-.-.-) > Carbon-oxygen lyases (EC 4.2.-.-) > Hydro-lyases (EC 4.2.1.-)
Rhea reactions: UDP-N-acetyl-alpha-D-glucosamine = UDP-2-acetamido-2,6-dideoxy-beta-L-arabino-hex-4-ulose + H2O (RHEA:26111)
Cofactors recorded on its proteins: NADP(+) (4)
Pathways recorded on its proteins:
- Bacterial outer membrane biogenesis; LPS O-antigen biosynthesis (1)

Swiss-Prot proteins (4 in 4 organisms):
- Campylobacter jejuni subsp. jejuni serotype O:2 (strain ATCC 700819 / NCTC 11168): pseB (Q0P8W4)
- Campylobacter jejuni subsp. jejuni serotype O:23/36 (strain 81-176): pseB (Q5QKR8)
- Helicobacter pylori (strain ATCC 700392 / 26695) (Campylobacter pylori): pseB (O25511)
- Pseudomonas aeruginosa: wbjB (Q9XC61)
